NAD(+) biosynthesis in Synechococcus sp. (strain JA-3-3Ab) (Cyanobacteria bacterium Yellowstone A-Prime)

Class: Cofactor biosynthesis

Sub-pathway: deamido-NAD(+) from nicotinate D-ribonucleotide
Step 1 of 1: Probable nicotinate-nucleotide adenylyltransferase, gene nadD (CYA_0491), UniProt Q2JWZ1, EC 2.7.7.18
  nicotinate beta-D-ribonucleotide + ATP + H(+) = deamido-NAD(+) + diphosphate [RHEA:22860]
  Evidence for the pathway: by sequence model
